GABRA4+GABRB1+GABRG2
Organism: Homo sapiens
Identifier: complex of P18505_P18507_P48169

Regulation collected from pathway and interaction resources:
- CAV3+DAG1+DMD+DTNA+DTNB+LAMA2+NOS1+SGCA+SGCB+SGCD+SGCG+SNTA1+SNTB1+SNTB2+SNTG1+SNTG2 complex activates GABRA4+GABRB1+GABRG2 [SIGNOR; PMID 22626542]

Intercellular roles and location: cell surface, ion channel, plasma membrane, receptor, transmembrane, transporter